Organism: Homo sapiens
Category: Metabolite Pathway / Metabolic

Summary:
Phosphatidylethanolamines (PE) are a class of phospholipids that incorporate a phosphoric acid headgroup into a diacylglycerol backbone. They are the second most abundant phospholipid in eukaryotic cell membranes, and contrary to phosphatidylcholine, it is concentrated with phosphatidylserine in the cell membrane's inner leaflet. In Homo sapiens, there exist two phosphatidylethanolamine biosynthesis pathways. In the visualization, all enzymes that are dark green in colour are membrane-localized. The first pathway synthesizes phosphatidylethanolamine from ethanolamine via the Kennedy pathway. First, the cytosol-localized enzyme choline/ethanolamine kinase catalyzes the conversion of choline into phosphocholine. Second, choline-phosphate cytidylyltransferase, localized to the endoplasmic reticulum membrane, catalyzes the conversion of phosphocholine to CDP-choline. Last, choline/ethanolaminephosphotransferase catalyzes phosphatidylcholine biosynthesis from CDP-choline. It requires either magnesium or manganese ions as cofactors. Phosphatidylethanolamine is also synthesized from phosphatidylserine at the mitochondrial inner membrane by phosphatidylserine decarboxylase. Phosphatidylserine, itself, is synthesized using a base-exchange reaction with phosphatidylcholine. This reaction is catalyzed by phosphatidylserine synthase which is located in the endoplasmic reticulum membrane.

Proteins:
Phosphatidylserine synthase 1 (PTDSS1, P48651); Phosphatidylserine decarboxylase proenzyme (PISD, Q9UG56); Ethanolamine-phosphate cytidylyltransferase (PCYT2, Q99447); Choline/ethanolaminephosphotransferase 1 (CEPT1, Q9Y6K0); Choline kinase alpha (CHKA, P35790)

Metabolites:
Adenosine diphosphate; Adenosine triphosphate; CDP-Ethanolamine; Carbon dioxide; Choline; Cytidine monophosphate; Cytidine triphosphate; DG(9D3/11M5/0:0); Ethanolamine; Hydrogen Ion; L-Serine; O-Phosphoethanolamine; PC(9D3/11M5); PE(9D3/11M5); PS(9D3/11M5); Pyrophosphate

Reactions and transport:
1. Ethanolamine + Adenosine triphosphate => Adenosine diphosphate + Hydrogen Ion + O-Phosphoethanolamine; catalysed by Choline kinase alpha (CHKA); EC 2.7.1.82
2. Cytidine triphosphate + O-Phosphoethanolamine => CDP-Ethanolamine + Pyrophosphate; catalysed by Ethanolamine-phosphate cytidylyltransferase (PCYT2); EC 2.7.7.14
3. CDP-Ethanolamine + DG(9D3/11M5/0:0) => Cytidine monophosphate + PE(9D3/11M5); catalysed by Choline/ethanolaminephosphotransferase 1 (CEPT1)
4. PC(9D3/11M5) + L-Serine => PS(9D3/11M5) + Choline; catalysed by Phosphatidylserine synthase 1 (PTDSS1); EC 2.7.8.-
5. PS(9D3/11M5) => Carbon dioxide + PE(9D3/11M5); catalysed by Phosphatidylserine decarboxylase proenzyme (PISD)

Linked pathways:
Phosphatidylcholine Biosynthesis via PC(9D3/11M5)

References:
PMID 22791820, PMID 10893425, PMID 19915674, PMID 1618328, PMID 16554811, PMID 15489334, PMID 9083101, PMID 14702039

Pathway: Phosphatidylethanolamine Biosynthesis PE(9D3/11M5) (SMP0030355, PW031237)